Pathway figure: Cellular mechanisms of hormones and their effect on bone maintenance
Paper: Sex-dependent variation in bone adaptation: from degeneration to regeneration. Song Chen, et al. J Orthop Translat. 2025 May;52(NA). PMC12138372, F2
Automatic matches of the figure's words to Homo sapiens gene names (unchecked): ALPL, RUNX2, BMP2, SOST, BCL2, NFATC1

Caption: Cellular mechanisms of hormones and their effect on bone maintenance.TGFβ signaling pathway (a): Estrogen (E) and androgen (A) favor expression of TGFβ, which regulates the expression of BGLAP, OPN, ALPL, COL1A1, RUNX2, and BMP2 [31,54,94,95,97,98]. TGFβ3 inhibits the production of IL-1 and TNF of T-cells, which increases osteoclast differentiation by promoting RANKL expression [93]. TGFβ3 also inhibits RANKL signaling by increasing OPG expression [93].OPG/RANKL signaling pathway (b): E and A enhance production of OPG from osteoblasts [116]. OPG binds to RANKL, blocking the activation of RANKL [107]. Without OPG, activation of RANKL would lead to recruitment of TRAF6, which has several downstream effects including activation of the MAPK and NF-κB pathways, which enables the expression of the ACP5, CTSK, and MMP9 genes [[233], [234], [235]]. TNF augments RANKL-induced osteoclastogenesis [236]. The activation of RANK by RANKL also leads to the production of ROS by osteoclast precursors via a signaling cascade involving TRAF6, [109]. ROS acts as an intracellular signal for the differentiation of osteoclast precursors into osteoclasts via MAPK and NF-κB pathways [108,115].Wnt/β-catenin signaling pathway (c): Association of the Wnt molecule with FZD and LRP 5/6 leads to the release of β-catenin into the cytosol, which permits the transcription of OPG, promoting osteoblast activity [119,120]. E maintains and inhibits SOST expression through ERα and ERβ, respectively [123]. A favors the expression of SOST through ARs [118]. Sclerostin, the protein encoded by SOST, acts as a negative feedback mechanism on the Wnt pathway. Sclerostin increases osteoclast differentiation by increasing RANKL expression [121].FasL signaling pathway (d): E induces transcription of FasL via ERα activation [125,126], and the soluble FasL stimulates osteoclast apoptosis [124,125]. E regulates anti-apoptotic protein Bcl2 in osteoblasts [128]. E also induces the transcription of the ALPL gene via ERα to promote bone mineralization [13,130].IGF signaling pathway (e): A and AR signaling increase expression of IGFBP3. A also induces the expression of IGF and ALPL; ALPL could promote osteogenesis [135]. IGF-I activates MAPK signaling, ultimately leading to osteoclast differentiation [131]. IGF-I and E also activate PI3K, upregulating Akt, which promotes mTOR gene expression and osteoblast formation [132].PTH, CT, and VitD signaling pathway (f): A low blood Ca2+ level activates the PTH signaling pathway. PTH1R is implicated in the activation of AC-PKA and PLC-PKC signaling pathway [136,137]. Activation of the cAMP/PKA signaling pathway results in promotion of bone formation or bone resorption [80,[138], [139], [140], [141]]. PLC activates PKC and IP3 production, subsequently activating calcium mobilization and increasing blood Ca2+ level [145]. E and A suppresses PTH-stimulated osteoclast-like cell formation by blocking both the AC-PKA and PLC-PKC signaling pathways [146,147]. PTH increases 1α(OH)ase synthesis, which promotes 1,25(OH)2D3 synthesis, in turn suppressing PTH production. 1,25(OH)2D3 acting via the VDR mediates negative or positive effects in bone [151]. A high blood Ca2+ level activates the calcitonin (CT) signaling pathway. The physiological effects of CT to decrease circulating Ca2+ levels through the inhibition of bone resorption are mediated by CT receptors (CTRs) [159]. E could increase CT secretory capacity [163]
